Reaction: allyl-alcohol:NADP+ oxidoreductase
KEGG reaction R03572

Equation:
Allyl alcohol + NADP+ <=> Acrolein + NADPH + H+

Compounds:
  NADPH (C00005, C21H30N7O17P3)
  NADP+ (C00006, C21H29N7O17P3)
  H+ (C00080, H)
  Acrolein (C01471, C3H4O)
  Allyl alcohol (C02001, C3H6O)

Substrate-product pairs:
  NADPH / NADP+ (RC00001)
  Acrolein / Allyl alcohol (RC00649)

Enzymes:
  allyl-alcohol dehydrogenase (EC 1.1.1.54)

Cross-references:
  RHEA: 12171
